Organism: Haemophilus influenzae (strain ATCC 51907 / DSM 11121 / KW20 / Rd)

Member: Protein HemY homolog, gene hemY (HI_0602), UniProt P44772
  Location: Cell inner membrane; Multi-pass membrane protein
  Function: Involved in a late step of protoheme IX synthesis.

Sub-pathway: protoheme from protoporphyrin-IX
Step 1 of 1: Ferrochelatase, gene hemH (HI_1160), UniProt P43868, EC 4.98.1.1
  heme b + 2 H(+) = protoporphyrin IX + Fe(2+) [RHEA:22584]
  Location: Cytoplasm
  Function: Catalyzes the ferrous insertion into protoporphyrin IX.
  Evidence for the pathway: by sequence model

Pathway: protoheme biosynthesis (porphyrin-containing compound metabolism) in Haemophilus influenzae (strain ATCC 51907 / DSM 11121 / KW20 / Rd).
